N-acetylneuraminate biosynthesis: steps and enzymes across species

Class: Amino-sugar metabolism. Curated in 4 organisms.

Members:
- Bifunctional UDP-N-acetylglucosamine 2-epimerase/N-acetylmannosamine kinase (EC 3.2.1.183, 2.7.1.60), 4 proteins: UDP-N-acetyl-alpha-D-glucosamine + H2O = aldehydo-N-acetyl-D-mannosamine + UDP + H(+); an N-acyl-D-mannosamine + ATP = an N-acyl-D-mannosamine 6-phosphate + ADP + H(+)
- N-acylneuraminate-9-phosphatase (EC 3.1.3.29), 3 proteins: N-acetylneuraminate 9-phosphate + H2O = N-acetylneuraminate + phosphate; N-glycoloylneuraminate 9-phosphate + H2O = N-glycoloylneuraminate + phosphate
